MNXR198936: oligopeptide-transporting ATPase

Reaction: L-alanyl-L-aspartate [side 1] + H(+) [side 1] + ADP [side 1] + phosphate [side 1] = L-alanyl-L-aspartate [side 2] + ATP [side 1] + H2O [side 1]
Mass and charge balanced. Transport between compartments.
EC numbers: 3.6.3.23 (Transferred entry: 7.4.2.6); 3.A.1.5.-

The same reaction in each source database:
- ModelSEED rxn05533 (oligopeptide-transporting ATPase; 3.6.3.23-RXN.ce.metaexp.CPD-13404_CPD-13404; ATP phosphohydrolase (oligopeptide-importing); Dipeptide transport via ABC system (ala-asp); oligopeptide permease): H2O [inside] + ATP [inside] + ala-L-asp-L [outside] = ADP [inside] + Phosphate [inside] + H+ [inside] + ala-L-asp-L [inside]
